elmustine
Mus musculus, Comparative Toxicogenomics Database, MeSH C013876

Effects on cell and tissue processes:
- [3,4-disuccinyl 1,2-5,6-dianhydrogalactitol co-treated with elmustine] results in decreased negative regulation of DNA biosynthetic process, in Cell Line, Tumor (PMID 2909289)
